CPD-19472 (cpd37163) in ModelSEED biochemistry

formula C4H9NORS, charge 0; SMILES CS*CC/C=N/O

Synonyms: an (E)-omega-(methylsulfanyl)alkanal oxime

MetaCyc CPD-19472

Formed in:
- 2 O2 + 2 Reduced flavin + N-homo-methionine <=> 3 H2O + CO2 + 2 H+ + 2 Flavin + CPD-19472 (rxn45260)
- H+ + NN-dihydroxy-n-homo-methionine <=> H2O + CO2 + CPD-19472 (rxn47035)
Consumed in:
- O2 + Reduced flavin + CPD-19472 <=> H2O + H+ + Flavin + CPD-19473 (rxn43477)
- O2 + GSH + Reduced flavin + CPD-19472 <=> 2 H2O + H+ + Flavin + CPD-19474 (rxn43602)